Putative type II secretion system protein L ( putative protein secretion protein for export L, gspL, UniProt P45763)

Organism: Escherichia coli K-12

Reactions it takes part in
Putative type II secretion system protein L => Putative type II secretion system protein L

Function
Involved in a type II secretion system (T2SS, formerly general secretion pathway, GSP) for the export of proteins.